Relations of Homo sapiens LCE3D in Comparative Toxicogenomics Database, through Pathway Commons
Gene-to-gene relations here were derived automatically, often by joining two papers through a shared chemical. They need not mean that one gene acts on the other.

LCE3D has its expression controlled by TGFB1 [PMID 30165855].
LCE3D is affected by 17beta-estradiol [PMID 30165855]; 2,3,7,8-tetrachlorodibenzodioxine [PMID 23152189, 37788135]; CGP 52608 [PMID 28238834]; N(alpha)-methyl-L-tryptophan [PMID 31054353]; Resveratrol [PMID 23557933]; aflatoxin B1 [PMID 27153756]; all-trans-retinoic acid [PMID 25240866]; benzo[a]pyrene [PMID 27901495]; bis(2-chloroethyl) sulfide [PMID 25102026]; bisphenol A [PMID 31601247]; butanal [PMID 26079696]; cadmium dichloride [PMID 26472689]; fulvestrant [PMID 31601247]; hydroquinone [PMID 25240866, 31256213]; methylisothiazolinone [PMID 31629900]; nickel atom [PMID 24768652, 25583101]; pentanal [PMID 26079696]; silicon dioxide [PMID 25895662]; sodium dodecyl sulfate [PMID 25240866, 31734321]; toluene [PMID 26717081]; valproic acid [PMID 29154799].
LCE3D is in a complex with RORA.